Organism: Finegoldia magna (strain ATCC 29328 / DSM 20472 / WAL 2508) (Peptostreptococcus magnus)

Sub-pathway: isopentenyl diphosphate from 1-deoxy-D-xylulose 5-phosphate
Step 3 of 6: 4-diphosphocytidyl-2-C-methyl-D-erythritol kinase, gene ispE (FMG_0552), UniProt B0S057, EC 2.7.1.148
  4-CDP-2-C-methyl-D-erythritol + ATP = 4-CDP-2-C-methyl-D-erythritol 2-phosphate + ADP + H(+) [RHEA:18437]
  Evidence for the pathway: by sequence model
Step 4 of 6: 2-C-methyl-D-erythritol 2,4-cyclodiphosphate synthase, gene ispF (FMG_1229), UniProt B0S2Q7, EC 4.6.1.12
  4-CDP-2-C-methyl-D-erythritol 2-phosphate = 2-C-methyl-D-erythritol 2,4-cyclic diphosphate + CMP [RHEA:23864]
  Cofactors: a divalent metal cation
  Evidence for the pathway: by sequence model

Pathway: isopentenyl diphosphate biosynthesis via DXP pathway (isoprenoid biosynthesis) in Finegoldia magna (strain ATCC 29328 / DSM 20472 / WAL 2508) (Peptostreptococcus magnus).
